Lipoxin biosynthesis
An oily, sustained counter-regulatory response to TB. Christopher L. Karp, et al. J Clin Invest. 2005 Jun 1;115(6):1473-1476. PMC1137009, F1

Lipoxin biosynthesis. There are at least 3 different biosynthetic pathways for lipoxin generation. All lead to the insertion of molecular oxygen at 2 sites in arachidonic acid by a variety of different enzymes that are generally segregated in different cell types and subject to regulation by cytokines and other inflammatory stimuli. In the first pathway (A), LXA4 is generated through the action of 15-LO from airway epithelia or myeloid cells (neutrophils, monocyte/macrophages), which is followed by the action of 5-LO in myeloid cells. In the second pathway (B), LXA4 is generated from leukotriene A4 (LTA4) (itself a product of 5-LO activity, and a leukotriene precursor) through the action of 15-LO or platelet-derived 12-LO. In the third pathway (C), arachidonic acid is converted to aspirin-triggered lipoxins (ATLs) such as 15-epi-LXA4, via the action of epithelial or endothelial COX-2 in the presence of aspirin, which is followed by the action of 5-LO. The ATLs have similar activities but greater functional potency due to their relative resistance to metabolic inactivation. These pathways likely operate both independently and in a coregulated fashion in different tissues and biological situations. H(p)ETE, hydroperoxyeicosatetraenoic acid; mono, monocyte/macrophage; PMN, polymorphonuclear neutrophil.
